Chorismate biosynthesis in Streptococcus pyogenes serotype M49 (strain NZ131)

Class: Metabolic intermediate biosynthesis

Sub-pathway: chorismate from D-erythrose 4-phosphate and phosphoenolpyruvate
Step 2 of 7: 3-dehydroquinate synthase, gene aroB (Spy49_1221), UniProt B5XME6, EC 4.2.3.4
  7-phospho-2-dehydro-3-deoxy-D-arabino-heptonate = 3-dehydroquinate + phosphate [RHEA:21968]
  Cofactors: Co(2+), Zn(2+), NAD(+)
  Location: Cytoplasm
  Evidence for the pathway: by sequence model
Step 3 of 7: 3-dehydroquinate dehydratase, gene aroD (Spy49_0634), UniProt B5XKU3, EC 4.2.1.10
  3-dehydroquinate = 3-dehydroshikimate + H2O [RHEA:21096]
  Function: Involved in the third step of the chorismate pathway, which leads to the biosynthesis of aromatic amino acids. Catalyzes the cis-dehydration of 3-dehydroquinate (DHQ) and introduces the first double bond of the aromatic ring to yield 3-dehydroshikimate.
  Evidence for the pathway: by sequence model
Step 4 of 7: Shikimate dehydrogenase (NADP(+)), gene aroE (Spy49_1225c), UniProt B5XMF0, EC 1.1.1.25
  shikimate + NADP(+) = 3-dehydroshikimate + NADPH + H(+) [RHEA:17737]
  Evidence for the pathway: by sequence model
Step 5 of 7: Shikimate kinase, gene aroK (Spy49_1074c), UniProt B5XM06, EC 2.7.1.71
  shikimate + ATP = 3-phosphoshikimate + ADP + H(+) [RHEA:13121]
  Cofactors: Mg(2+)
  Location: Cytoplasm
  Evidence for the pathway: by sequence model
Step 6 of 7: 3-phosphoshikimate 1-carboxyvinyltransferase, gene aroA (Spy49_1075c), UniProt B5XM07, EC 2.5.1.19
  3-phosphoshikimate + phosphoenolpyruvate => 5-O-(1-carboxyvinyl)-3-phosphoshikimate + phosphate [RHEA:21256]
  Location: Cytoplasm
  Function: Catalyzes the transfer of the enolpyruvyl moiety of phosphoenolpyruvate (PEP) to the 5-hydroxyl of shikimate-3-phosphate (S3P) to produce enolpyruvyl shikimate-3-phosphate and inorganic phosphate.
  Evidence for the pathway: by sequence model
Step 7 of 7: Chorismate synthase, gene aroC (Spy49_0635), UniProt B5XKU4, EC 4.2.3.5
  5-O-(1-carboxyvinyl)-3-phosphoshikimate = chorismate + phosphate [RHEA:21020]
  Cofactors: FMNH2
  Function: Catalyzes the anti-1,4-elimination of the C-3 phosphate and the C-6 proR hydrogen from 5-enolpyruvylshikimate-3-phosphate (EPSP) to yield chorismate, which is the branch point compound that serves as the starting substrate for the three terminal pathways of aromatic amino acid biosynthesis. This reaction introduces a second double bond into the aromatic ring system.
  Evidence for the pathway: by sequence model
